UBX4 (SGD:S000004671)
Organism: Saccharomyces cerevisiae S288C
Type: Gene Ontology causal activity model

Annotated activities:
- UBX4 acts in sporulation resulting in formation of a cellular spore [mutant phenotype: PMID 14755638]
- UBX4 acts in ERAD pathway [genetic interaction: PMID 21148305]
- UBX4 has protein-containing complex binding [direct assay: PMID 19359248]
Other statements:
- UBX4 (located in cytoplasm) [high throughput direct assay: PMID 14562095]
- UBX4 (located in nucleus) [high throughput direct assay: PMID 14562095]